mymk (ZFIN:ZDB-GENE-040625-66)
Organism: Danio rerio
Type: Gene Ontology causal activity model

Annotated activities:
- mymk has no recorded molecular function [GO_REF:0000015]
- mymk acts causally upstream of or within myoblast fusion [PMID 25078621]
Other statements:
- mymk (located in membrane) [PMID 29078404]